SynGO synapse annotation of Napb
GO-CAM causal activity model. Organism: Rattus norvegicus.
Rationale: Ultrastructural localization of immunoreactivities of alpha- and beta-SNAP visualized with nanogold-silver enhancing technique shows immunoreactivity on synaptic vesicles in Neuromuscular junction. In basket cell terminals in the cerebellum, immunoreactivity was localized on presynaptic plasma membranes. In mossy fiber terminals in the cerebellum, immunoreactivity mainly distributed on presynaptic plasma membranes near postsynaptic densities. Table 1 summarises their findings: alpha-SNAP is mainly localised in presyanpses on membranes and vesicles but is also present at extra-synaptic sites.. Experimental description: M&M: Rats (from either Charles River Japan, Yokohama, Japan or Japan SLC, Hamamatsu, Japan)

Annotated activities:
1. activity of Napb [PMID 11718992]
   occurs in: presynaptic active zone membrane (part of cerebellum) [PMID 11718992]

Gene products: Napb